Curated chemical-gene interactions, Comparative Toxicogenomics Database
Organism: Rattus norvegicus

The compound results in decreased activity of protein:
- Cyp2b1 (PMID 9242356)

Interactions in context:
- the compound inhibits the reaction [Doxorubicin results in increased expression of BAX protein] (PMID 34813134)
- Lithium Chloride inhibits the reaction [the compound inhibits the reaction [Doxorubicin results in increased expression of BAX protein]] (PMID 34813134)
- the compound inhibits the reaction [Doxorubicin results in decreased expression of BCL2 protein] (PMID 34813134)
- Lithium Chloride inhibits the reaction [the compound inhibits the reaction [Doxorubicin results in decreased expression of BCL2 protein]] (PMID 34813134)
- the compound inhibits the reaction [Doxorubicin results in increased expression of NHE1 protein] (PMID 34813134)
- Lithium Chloride inhibits the reaction [the compound inhibits the reaction [Doxorubicin results in increased expression of NHE1 protein]] (PMID 34813134)
- the compound inhibits the reaction [Doxorubicin results in increased expression of NPPB protein] (PMID 34813134)
- Lithium Chloride inhibits the reaction [the compound inhibits the reaction [Doxorubicin results in increased expression of NPPB protein]] (PMID 34813134)

Effects on cell and tissue processes:
- the compound inhibits the reaction [Doxorubicin results in increased apoptotic chromosome condensation], in Myocardium (PMID 34813134)
- the compound inhibits the reaction [Doxorubicin results in increased collagen fibril organization], in Myocardium (PMID 34813134)
- Lithium Chloride inhibits the reaction [the compound inhibits the reaction [Doxorubicin results in increased collagen fibril organization]], in Myocardium (PMID 34813134)
- the compound inhibits the reaction [[Doxorubicin results in increased detection of oxidative stress] which results in decreased abundance of Glutathione], in Heart (PMID 34813134)
- the compound inhibits the reaction [[Doxorubicin results in increased detection of oxidative stress] which results in increased abundance of Malondialdehyde], in Heart (PMID 34813134)
- Lithium Chloride inhibits the reaction [the compound inhibits the reaction [[Doxorubicin results in increased detection of oxidative stress] which results in decreased abundance of Glutathione]], in Heart (PMID 34813134)
- Lithium Chloride inhibits the reaction [the compound inhibits the reaction [[Doxorubicin results in increased detection of oxidative stress] which results in increased abundance of Malondialdehyde]], in Heart (PMID 34813134)
- the compound results in increased intestinal absorption, in Intestines (PMID 16419049)
- [the compound results in increased intestinal absorption] which results in increased uptake of Digoxin, in Intestines (PMID 16419049)
- the compound results in decreased lipid oxidation, in Liver (PMID 22446600)
- [the compound results in decreased lipid oxidation] which results in decreased abundance of Malondialdehyde, in Liver (PMID 22446600)
- [[citralva co-treated with the compound co-treated with geraniol] results in decreased voltage-gated monoatomic ion channel activity] which results in increased negative regulation of monoatomic ion transmembrane transport, in Olfactory Receptor Neurons, Cells, Cultured (PMID 10600760)
- [the compound co-treated with caprylic aldehyde] results in increased olfactory behavior (PMID 14570560)
- the compound promotes the reaction [gamma-Aminobutyric Acid results in increased positive regulation of GABA-A receptor activity], in Oocytes (PMID 10361687)
- the compound results in decreased protein oxidation, in Liver (PMID 22446600)
- the compound results in decreased protein oxidation, in Plasma (PMID 22446600)
- [citralva co-treated with the compound co-treated with geraniol] results in decreased voltage-gated monoatomic ion channel activity, in Olfactory Receptor Neurons, Cells, Cultured (PMID 10600760)

Compound: citronellal (MeSH C108217)
